Pathway figure: Hypothetical targets positioning of BeTS-dm and CiTS-dm along A
Paper: Sisters in structure but different in character, some benzaldehyde and cinnamaldehyde derivatives differentially tune Aspergillus flavus secondary metabolism. Franco Bisceglie, et al. Sci Rep. 2020;10:17686. PMC7572373, F8

Caption: Hypothetical targets positioning of BeTS-dm and CiTS-dm along A. flavus secondary metabolism. Being ineffective on sclerotia biogenesis while highly inhibitory on AF accumulation, BeTS is suggested to intervene down-stream the bifurcation of secondary metabolism that divide AFs biosynthetic pathway from sclerotia developmental biogenesis. On the contrary, due to the containment effect of CiTS-dm on sclerotia and AF, its target could be expected enough up-stream the bifurcation to interfere with their production, or immediately after, in correspondence of a metabolic knot shared by (and controlling) both processes in A. flavus. Scheme created with Adobe Illustrator and Adobe Photoshop CS6.0 (Adobe Inc., San Jose, CA, USA).
